Caption: Abrogation of NF-κB activation by pentacyclic triterpenoids may be resulted due to down regulated IKKβ phosphorylation.
Paper: Pentacyclic Triterpenoids Inhibit IKKβ Mediated Activation of NF-κB Pathway: In Silico and In Vitro Evidences. Kalpesh R. Patil, et al. PLoS One. 2015;10(5):e0125709. PMC4418667, F9
Pathway figure: Pentacyclic Triterpenoids Inhibit IKKB Mediated Activation of NFKB Pathway: In Silico and In Vitro Evidences
